Relations of Homo sapiens MITF in PhosphoSitePlus, through Pathway Commons

MITF has its phosphorylation controlled by AKT1 [PMID 21712546, 23312004, 25159151, 25850435, 27702651]; CLK4 [PMID 24719451, 35092699]; GSK3A [PMID 10587587]; GSK3B [PMID 9440696, 10587587, 10673502, 25605940, 30150413, 31123060]; MAPK1 [PMID 1698554, 2457811, 2458842, 7536655, 8695840, 9199364 and 20 more]; MAPK3 [PMID 9440696, 10673502, 16162175, 16246839, 20701798, 21749389 and 1 more]; RPS6KA1 [PMID 7536655, 8695840, 9199364, 9440696, 9655813, 9660747 and 11 more].